Reaction: ammonia:acceptor oxidoreductase
KEGG reaction R00284

## Equation
Acceptor + Ammonia + H2O <=> Hydroxylamine + Reduced acceptor

## Compounds
- H2O (C00001, H2O)
- Ammonia (C00014, NH3)
- Acceptor (C00028)
- Reduced acceptor (C00030)
- Hydroxylamine (C00192, NH3O)

## Substrate-product pairs
- Ammonia / Hydroxylamine (RC02797)

## Enzymes
- hydroxylamine reductase (EC 1.7.99.1)

## Cross-references
- RHEA: 22055
